Pathway figure: Novel role of Hippo-Yap/TAZ signaling pathway in lymphatic vascular development
Paper: A novel role of Hippo-Yap/TAZ signaling pathway in lymphatic vascular development. Boksik Cha, et al. BMB Rep. 2021 Jun 30;54(6):285-294. PMC8249877, F1
Text mining of the figure suggests these Homo sapiens genes: SRC, PIEZO1, RHO, PTPN14, VEGFC, MST1, LATS1, NF2, AMOT

Caption: Schematic diagram of the pro-posed model of Hippo-YAP/TAZ signaling pathway in LECs. The Hippo pathway is a kinase cascade involving MST1/2 mediated activation of LATS1/2 and LATS1/2 mediated inactivation of YAP/TAZ through phosphorylation. Multiple stimulations including VEGF-C, mechanical stress, cell density, and cell polarity may suppress upstream kinases to activate YAP/TAZ transcriptional activity.
